A KEGG ortholog group

Name of this ortholog: late transcription unit A protein
KEGG ortholog K08274
Symbol: ltuA
